EC 2.4.1.376: EGF-domain serine glucosyltransferase

Reaction catalysed:
- L-seryl-[EGF-like domain protein] + UDP-alpha-D-glucose = 3-O-(beta-D-glucosyl)-L-seryl-[EGF-like domain protein] + UDP + H(+)
Comments:
- The enzyme, found in animals and insects, is involved in the biosynthesis of the alpha-D-xylosyl-(1->3)-alpha-D-xylosyl-(1->3)-beta-D-glucosyl trisaccharide on epidermal growth factor-like (EGF-like) domains.
- Glycosylation takes place at the serine in the C-X-S-X-P-C motif.
- The enzyme is bifunctional also being active with UDP-alpha-xylose as donor (EC 2.4.2.63).
- When present on Notch proteins, the trisaccharide functions as a modulator of the signaling activity of this protein.
Class: Transferases (EC 2.-.-.-) > Glycosyltransferases (EC 2.4.-.-) > Hexosyltransferases (EC 2.4.1.-)
Rhea reactions: L-seryl-[EGF-like domain protein] + UDP-alpha-D-glucose = 3-O-(beta-D-glucosyl)-L-seryl-[EGF-like domain protein] + UDP + H(+) (RHEA:58116)
Pathways recorded on its proteins:
- Protein modification; protein glycosylation (4)

Swiss-Prot proteins (4 in 4 organisms):
- Bos taurus (Bovine): POGLUT1 (Q5E9Q1)
- Homo sapiens (Human): POGLUT1 (Q8NBL1)
- Mus musculus (Mouse): Poglut1 (Q8BYB9)
- Rattus norvegicus (Rat): Poglut1 (G3V9D0)
